Organism: Homo sapiens
EC: 3.5.4.38
Specific function: Host cellular restriction factor that may have antiviral activities against exogenous and endogenous viruses, as well as retrotransposons. May also play a role in the epigenetic regulation of gene expression through the process of active DNA demethylation.

Associated metabolites:
Cytidine; Water; Uridine; Ammonia

Gene Ontology:
Biological process: virus-host interaction; negative regulation of transposition; DNA demethylation; defense response to virus
Molecular function: hydrolase activity, acting on carbon-nitrogen (but not peptide) bonds, in cyclic amidines; zinc ion binding; metal ion binding

Protein: Probable DNA dC->dU-editing enzyme APOBEC-3C (gene APOBEC3C, UniProt Q9NRW3, HMDBP11593, locus 22q13.1); also called APOBEC1-like, Phorbolin I